Monoammonium glycyrrhizinate
KEGG compound C18610

Properties
- Formula: C42H62O16. NH3
- Exact mass: 839.4303
- Mol weight: 839.96

Classification
- Animal drugs in Japan > 91  Agents affecting nervous system > 913  Antipyretics, analgesics and antiinflammatory > 9139  Other antipyretics, analgesics and antiinflammatory

Comment
- Same as: D04987

Cross-references
- CAS: 53956-04-0
- PubChem: 124489284
- ChEBI: 81864
